Pathway figure: A schematic diagram depicting the mechanism of how the Tor1 signaling and HOG MAPK pathway integrate to sustain hyphal elongation
Paper: Reduced TOR signaling sustains hyphal development in Candida albicans by lowering Hog1 basal activity. Chang Su, et al. Mol Biol Cell. 2013 Feb 1;24(3):385-397. PMC3564525, F9

Caption: A schematic diagram depicting the mechanism of how the Tor1 signaling and HOG MAPK pathway integrate to sustain hyphal elongation. Rapamycin reduces Tor1 activity, which in turn represses the basal activity of Hog1 via two tyrosine phosphatases, Ptp2 and Ptp3. Inactive Hog1 fails to keep the repressor Sko1 on the promoter of BRG1, allowing the expression of Brg1 and hyphal elongation. Black lines represent active regulatory relationships; gray lines represent relationships that are inactive.
